Cytochrome P450, family 2, subfamily C, polypeptide 18 (gene CYP2C18, UniProt Q1JQD1, BMDBP01549)

Organism: Bos taurus
Type: enzyme
General function: Secondary metabolites biosynthesis, transport and catabolism

Associated metabolites
Iron; Heme